The molecular mechanisms employed by the Ras/MAPK pathway to regulate mTORC1 signaling
ERK1/2 Phosphorylate Raptor to Promote Ras-dependent Activation of mTOR Complex 1 (mTORC1). Audrey Carriere, et al. J Biol Chem. 2011 Jan 7;286(1):567-577. PMC3013016, F8

Schematic representation of the molecular mechanisms employed by the Ras/MAPK pathway to regulate mTORC1 signaling. Activation of the Ras/MAPK pathway stimulates mTORC1 activity through the coordinated action of the kinases ERK1/2 and RSK on the TSC protein complex upstream mTORC1, and on Raptor, an important partner of mTOR within mTORC1.

Text mining of the figure suggests these Homo sapiens genes: TSC1, TSC2, RHEB, EIF4E
